EC 4.5.1 (BRENDA)
KEGG pathways: Chlorocyclohexane and chlorobenzene degradation; Microbial metabolism in diverse environments
MetaCyc pathways: 2,4,5-trichlorophenoxyacetate degradation; 2,4-dichlorotoluene degradation; gamma-hexachlorocyclohexane degradation